Data on one enzyme class from the literature (BRENDA) (part 14 of 15)

Enzyme: EC 2.7.11.21: polo kinase.
Names used:
- the enzyme belongs to the family of polo-like kinases; Sus scrofa [Yao 2003]
- Cdc5; Saccharomyces cerevisiae [Rancati 2005, Visintin 2003, Xie 2005, Lee 2003, Yoshida 2006, Park 2008, Crasta 2008, Nakashima 2008, Liang 2009, Archambault 2009, Vidanes 2010, Rawal 2016, Rodriguez-Rodriguez 2016, Chauhan 2019, Olafsson 2020]
- Cdc5-polo kinase; Saccharomyces cerevisiae [Rodriguez-Rodriguez 2016]
- Cdc5p; Candida albicans, Saccharomyces cerevisiae [Bachewich 2003, Darieva 2006]
- cell cycle protein kinase CDC5/MSD2; Saccharomyces cerevisiae [Kitada 1993]
- cytokine-inducible serine/threonine-protein kinase; Mus musculus, Homo sapiens [Chase 1998, Donohue 1995, Holtrich 2000, Li 1996, Ouyang 1999a, Ouyang 1997]
- Fnk; Mus musculus [Chase 1998]
- for polo-like kinase 4; Drosophila melanogaster [Klebba 2015]
- hPlk1; Homo sapiens [Elling 2008a]
- hPlk5; Homo sapiens [Andrysik 2010]
- HsPlk1; Homo sapiens [Nishi 2008]
- mPlk5; Mus musculus [Andrysik 2010]
- PLK; Homo sapiens, Candida albicans, Drosophila melanogaster, Trypanosoma brucei, Mammalia, Saccharomyces cerevisiae [Nakajima 2003, Bachewich 2003, Xie 2005, Sato 2006, Hammarton 2007, Hanan 2008, Archambault 2008, Emmitte 2009, Sato 2009, Degenhardt 2010, Archambault 2009, Chauhan 2019]
- PLK-1; Caenorhabditis elegans [Labella 2011]
- Plk-2; Homo sapiens, Caenorhabditis elegans [Bowers 2013, Labella 2011]
- Plk1; Sus scrofa, Homo sapiens, Xenopus laevis, Rattus norvegicus, Mus musculus, Danio rerio, Mammalia, Schistosoma mansoni [Yao 2003, Sumara 2004, Ahonen 2005, Cheng 2003, Tsvetkov 2003, Ando 2004, Eckerdt 2005, Zhang 2005, Fan 2003, Xie 2005, Liu 2003, Hansen 2006, Garcia-Alvarez 2006, Kothe 2007, Johnson 2007, Zimmerman 2007, Randall 2007, Dai 2007, Lenart 2007, Plyte 2007, Elowe 2007, Matsumura 2007, Yuan 2007, Zhang 2007, Brennan 2007]
- Plk1; further papers [Garcia-Alvarez 2007, Burkard 2007, Elling 2008a, Elling 2008b, Hanan 2008, Fucini 2008, Cheung 2008, Higashimoto 2008, Chi 2008, Lu 2008, Emmitte 2009, Uckun 2010, Duan 2010, Nappi 2009, Gilmartin 2009, Gleixner 2010, Chun 2010, Schmit 2009, Keppner 2010, Keppner 2009, Degenhardt 2010, Chopra 2010, Shi 2010, Long 2010, Vitour 2009]
- Plk1; further papers [Beria 2010, Kishi 2009, Benoit 2010, Schmit 2010, Sun 2009, Park 2009, Murugan 2013, Lera 2012, Liu 2012, Johmura 2011, Chen 2015, Liu 2015, Benada 2015, Berg 2016, Huang 2015, Park 2015, Xiao 2016, Lera 2016, Ritter 2016, Wu 2016, Pintard 2018, Long 2016]
- PLK1 kinase; Homo sapiens [O'Connor 2015]
- Plk2; Homo sapiens, Mus musculus [Warnke 2004, Xie 2005, Johnson 2007, Zimmerman 2007, Hanan 2008, Draghetti 2009, Beria 2010, Shan 2015, Rodriguez-Nogales 2016, Lee 2017]
- Plk3; Homo sapiens [Ruan 2004, Xie 2005, Johnson 2007, Zimmerman 2007, Hanan 2008, Emmitte 2009, Beria 2010]
- PLK4; Homo sapiens, Mus musculus, Drosophila melanogaster [Johnson 2007, Sillibourne 2010, Holland 2010, Klebba 2015, Boese 2018]
- Plk5; Homo sapiens, Mus musculus [Andrysik 2010]
- Plo1; Schizosaccharomyces pombe, Saccharomyces pombe [MacIver 2003, Mulvihill 2002, Reynolds 2003, Petersen 2005, Xie 2005, Archambault 2009]
- Plx1; Xenopus laevis, Xenopus sp. [Ahonen 2005, Clarke 2005, Nishiyama 2006a, Xie 2005, Hansen 2006, Nishiyama 2006b, Archambault 2009]
- Polo kinase; Drosophila melanogaster, Homo sapiens, Caenorhabditis elegans, Saccharomyces cerevisiae [Clarke 2005, Nishi 2008, Archambault 2008, Crasta 2008, Xiang 2007]
- polo related kinase; Mus musculus [Hamanaka 1994]
- polo-kinase; Saccharomyces cerevisiae [Nakashima 2008]
- polo-like kinase; Homo sapiens, Schizosaccharomyces pombe, Candida albicans, Drosophila melanogaster, Saccharomyces cerevisiae, Xenopus sp., Trypanosoma brucei, Mammalia, Xenopus laevis, Saccharomyces pombe [Nakajima 2003, Mulvihill 2002, Bachewich 2003, Xie 2005, Lee 2003, Nishiyama 2006b, Hammarton 2007, Yoshida 2006, Hanan 2008, Archambault 2008, Emmitte 2009, Sato 2009, Degenhardt 2010, Li 2010, Chopra 2010, Liang 2009, Archambault 2009, Vidanes 2010, Mita 2013, Rodriguez-Rodriguez 2016, Chauhan 2019, Olafsson 2020]
- Polo-like kinase 1; Sus scrofa, Homo sapiens, Xenopus laevis, Mus musculus, Danio rerio, Mammalia, Schistosoma mansoni [Yao 2003, Sumara 2004, Ahonen 2005, Clarke 2005, Nishiyama 2006a, Tsvetkov 2003, Ando 2004, Eckerdt 2005, Zhang 2005, Liu 2003, Hansen 2006, Garcia-Alvarez 2006, Sato 2006, Kothe 2007, Johnson 2007, Randall 2007, Dai 2007, Lenart 2007, Plyte 2007, Elowe 2007, Matsumura 2007, Yuan 2007, Zhang 2007, Brennan 2007, Garcia-Alvarez 2007]
- Polo-like kinase 1; further papers [Burkard 2007, Elling 2008a, Elling 2008b, Fucini 2008, Cheung 2008, Higashimoto 2008, Chi 2008, Lu 2008, Liu 2008, Emmitte 2009, Duan 2010, Nappi 2009, Gilmartin 2009, Gleixner 2010, Chun 2010, Schmit 2009, Keppner 2010, Keppner 2009, Shi 2010, Long 2010, Vitour 2009, Beria 2010, Wang 2009, Kishi 2009, Benoit 2010]
- Polo-like kinase 1; further papers [Schmit 2010, Sun 2009, Park 2009, Sledz 2011, Caruso 2012, Murugan 2013, Vazquez-Martin 2011, Lera 2012, Liu 2010, Johmura 2011, Chen 2015, O'Connor 2015, Liu 2015, Benada 2015, Berg 2016, Huang 2015, Park 2015, Lera 2016, Ritter 2016, Wu 2016, Long 2016]
- polo-like kinase 2; Mus musculus, Homo sapiens [Draghetti 2009, Beria 2010, Shan 2015, Rodriguez-Nogales 2016, Lee 2017]
- polo-like kinase 3; Homo sapiens [Ruan 2004, Emmitte 2009, Beria 2010]

References:
[Chase 1998] Chase, D.; Feng, Y.; Hanshew, B.; Winkles, J.A.; Longo, D.L.; Ferris, D.K. Expression and phosphorylation of fibroblast-growth-factor-inducible kinase (Fnk) during cell-cycle progression (1998), Biochem. J., 333, 655-660.
[Donohue 1995] Donohue, P.J.; Alberts, G.F.; Guo, Y.; Winkles, J.A. Identification by targeted differential display of an immediate early gene encoding a putative serine/threonine kinase (1995), J. Biol. Chem., 270, 10351-10357.
[Holtrich 2000] Holtrich, U.; Wolf, G.; Yuan, J.; Bereiter-Hahn, J.; Karn, T.; Weiler, M.; Kauselmann, G.; Rehli, M.; Andreesen, R.; Kaufmann, M.; Kuhl, D.; Strebhardt, K. Adhesion induced expression of the serine/threonine kinase Fnk in human macrophages (2000), Oncogene, 19, 4832-4839.
[Li 1996] Li, B.; Ouyang, B.; Pan, H.; Reissmann, P.T.; Slamon, D.J.; Arceci, R.; Lu, L.; Dai, W. Prk, a cytokine-inducible human protein serine/threonine kinase whose expression appears to be down-regulated in lung carcinomas (1996), J. Biol. Chem., 271, 19402-19408.
[Ouyang 1999a] Ouyang, B.; Li, W.; Pan, H.; Meadows, J.; Hoffmann, I.; Dai, W. The physical association and phosphorylation of Cdc25C protein phosphatase by Prk (1999), Oncogene, 18, 6029-6036.
[Ouyang 1997] Ouyang, B.; Pan, H.; Lu, L.; Li, J.; Stambrook, P.; Li, B.; Dai, W. Human Prk is a conserved protein serine/threonine kinase involved in regulating M phase functions (1997), J. Biol. Chem., 272, 28646-28651.
[Kitada 1993] Kitada, K.; Johnson, A.L.; Johnston, L.H.; Sugino, A. A multicopy suppressor gene of the Saccharomyces cerevisiae G1 cell cycle mutant gene dbf4 encodes a protein kinase and is identified as CDC5 (1993), Mol. Cell. Biol., 13, 4445-4457.
[Hamanaka 1994] Hamanaka, R.; Maloid, S.; Smith, M.R.; O'Connell, C.D.; Longo, D.L.; Ferris, D.K. Cloning and characterization of human and murine homologues of the Drosophila polo serine-threonine kinase (1994), Cell Growth Differ., 5, 249-257.
[Rancati 2005] Rancati, G.; Crispo, V.; Lucchini, G.; Piatti, S. Mad3/BubR1 phosphorylation during spindle checkpoint activation depends on both Polo and Aurora kinases in budding yeast (2005), Cell Cycle, 4, 972-980.
[Yao 2003] Yao, L.J.; Fan, H.Y.; Tong, C.; Chen, D.Y.; Schatten, H.; Sun, Q.Y. Polo-like kinase-1 in porcine oocyte meiotic maturation, fertilization and early embryonic mitosis (2003), Cell. Mol. Biol., 49, 399-405.
[Warnke 2004] Warnke, S.; Kemmler, S.; Hames, R.S.; Tsai, H.L.; Hoffmann-Rohrer, U.; Fry, A.M.; Hoffmann, I. Polo-like kinase-2 is required for centriole duplication in mammalian cells (2004), Curr. Biol., 14, 1200-1207.
[Sumara 2004] Sumara, I.; Gimenez-Abian, J.F.; Gerlich, D.; Hirota, T.; Kraft, C.; de la Torre, C.; Ellenberg, J.; Peters, J.M. Roles of polo-like kinase 1 in the assembly of functional mitotic spindles (2004), Curr. Biol., 14, 1712-1722.
[Ahonen 2005] Ahonen, L.J.; Kallio, M.J.; Daum, J.R.; Bolton, M.; Manke, I.A.; Yaffe, M.B.; Stukenberg, P.T.; Gorbsky, G.J. Polo-like kinase 1 creates the tension-sensing 3F3/2 phosphoepitope and modulates the association of spindle-checkpoint proteins at kinetochores (2005), Curr. Biol., 15, 1078-1089.
[Clarke 2005] Clarke, A.S.; Tang, T.T.; Ooi, D.L.; Orr-Weaver, T.L. POLO kinase regulates the Drosophila centromere cohesion protein MEI-S332 (2005), Dev. Cell, 8, 53-64.
[Cheng 2003] Cheng, K.Y.; Lowe, E.D.; Sinclair, J.; Nigg, E.A.; Johnson, L.N. The crystal structure of the human polo-like kinase-1 polo box domain and its phospho-peptide complex (2003), EMBO J., 22, 5757-5768.
[Nishiyama 2006a] Nishiyama, A.; Muraki, K.; Saito, M.; Ohsumi, K.; Kishimoto, T.; Ishikawa, F. Cell-cycle-dependent Xenopus TRF1 recruitment to telomere chromatin regulated by Polo-like kinase (2006), EMBO J., 25, 575-584.
[Ruan 2004] Ruan, Q.; Wang, Q.; Xie, S.; Fang, Y.; Darzynkiewicz, Z.; Guan, K.; Jhanwar-Uniyal, M.; Dai, W. Polo-like kinase 3 is Golgi localized and involved in regulating Golgi fragmentation during the cell cycle (2004), Exp. Cell Res., 294, 51-59.
[MacIver 2003] MacIver, F.H.; Tanaka, K.; Robertson, A.M.; Hagan, I.M. Physical and functional interactions between polo kinase and the spindle pole component Cut12 regulate mitotic commitment in S. pombe (2003), Genes Dev., 17, 1507-1523.
[Nakajima 2003] Nakajima, H.; Toyoshima-Morimoto, F.; Taniguchi, E.; Nishida, E. Identification of a consensus motif for Plk (Polo-like kinase) phosphorylation reveals Myt1 as a Plk1 substrate (2003), J. Biol. Chem., 278, 25277-25280.
[Tsvetkov 2003] Tsvetkov, L.; Xu, X.; Li, J.; Stern, D.F. Polo-like kinase 1 and Chk2 interact and co-localize to centrosomes and the midbody (2003), J. Biol. Chem., 278, 8468-8475.
[Ando 2004] Ando, K.; Ozaki, T.; Yamamoto, H.; Furuya, K.; Hosoda, M.; Hayashi, S.; Fukuzawa, M.; Nakagawara, A. Polo-like kinase 1 (Plk1) inhibits p53 function by physical interaction and phosphorylation (2004), J. Biol. Chem., 279, 25549-25561.
[Eckerdt 2005] Eckerdt, F.; Yuan, J.; Saxena, K.; Martin, B.; Kappel, S.; Lindenau, C.; Kramer, A.; Naumann, S.; Daum, S.; Fischer, G.; Dikic, I.; Kaufmann, M.; Strebhardt, K. Polo-like kinase 1-mediated phosphorylation stabilizes Pin1 by inhibiting its ubiquitination in human cells (2005), J. Biol. Chem., 280, 36575-36583.
[Zhang 2005] Zhang, W.; Fletcher, L.; Muschel, R.J. The role of polo-like kinase 1 in the inhibition of centrosome separation after ionizing radiation (2005), J. Biol. Chem., 280, 42994-42999.
[Mulvihill 2002] Mulvihill, D.P.; Hyams, J.S. Cytokinetic actomyosin ring formation and septation in fission yeast are dependent on the full recruitment of the polo-like kinase PLO1 to the spindle pole body and a functional spindle assembly checkpoint (2002), J. Cell Sci., 115, 3575-3586.
[Reynolds 2003] Reynolds, N.; Ohkura, H. Polo boxes form a single functional domain that mediates interactions with multiple proteins in fission yeast polo kinase (2003), J. Cell Sci., 116, 1377-1387.
[Bachewich 2003] Bachewich, C.; Thomas, D.Y.; Whiteway, M. Depletion of a polo-like kinase in Candida albicans activates cyclase-dependent hyphal-like growth (2003), Mol. Biol. Cell, 14, 2163-2180.
[Visintin 2003] Visintin, R.; Stegmeier, F.; Amon, A. The role of the polo kinase Cdc5 in controlling Cdc14 localization (2003), Mol. Biol. Cell, 14, 4486-4498.
[Fan 2003] Fan, H.Y.; Tong, C.; Teng, C.B.; Lian, L.; Li, S.W.; Yang, Z.M.; Chen, D.Y.; Schatten, H.; Sun, Q.Y. Characterization of polo-like kinase-1 in rat oocytes and early embryos implies its functional roles in the regulation of meiotic maturation, fertilization, and cleavage (2003), Mol. Reprod. Dev., 65, 318-329.
[Petersen 2005] Petersen, J.; Hagan, I.M. Polo kinase links the stress pathway to cell cycle control and tip growth in fission yeast (2005), Nature, 435, 507-512.
[Xie 2005] Xie, S.; Xie, B.; Lee, M.Y.; Dai, W. Regulation of cell cycle checkpoints by polo-like kinases (2005), Oncogene, 24, 277-286.
[Liu 2003] Liu, X.; Erikson, R.L. Polo-like kinase (Plk)1 depletion induces apoptosis in cancer cells (2003), Proc. Natl. Acad. Sci. USA, 100, 5789-5794.
[Hansen 2006] Hansen, D.V.; Tung, J.J.; Jackson, P.K. CaMKII and Polo-like kinase 1 sequentially phosphorylate the cytostatic factor Emi2/XErp1 to trigger its destruction and meiotic exit (2006), Proc. Natl. Acad. Sci. USA, 103, 608-613.
[Lee 2003] Lee, B.H.; Amon, A. Role of polo-like kinase CDC5 in programming meiosis I chromosome segregation (2003), Science, 300, 482-486.
[Garcia-Alvarez 2006] Garcia-Alvarez, B.; Ibanez, S.; Montoya, G. Crystallization and preliminary X-ray diffraction studies on the human Plk1 Polo-box domain in complex with an unphosphorylated and a phosphorylated target peptide from Cdc25C (2006), Acta Crystallogr. Sect. F, 62, 372-375.
[Sato 2006] Sato, F.; Abraham, J.M.; Yin, J.; Kan, T.; Ito, T.; Mori, Y.; Hamilton, J.P.; Jin, Z.; Cheng, Y.; Paun, B.; Berki, A.T.; Wang, S.; Shimada, Y.; Meltzer, S.J. Polo-like kinase and survivin are esophageal tumor-specific promoters (2006), Biochem. Biophys. Res. Commun., 342, 465-471.
[Kothe 2007] Kothe, M.; Kohls, D.; Low, S.; Coli, R.; Cheng, A.C.; Jacques, S.L.; Johnson, T.L.; Lewis, C.; Loh, C.; Nonomiya, J.; Sheils, A.L.; Verdries, K.A.; Wynn, T.A.; Kuhn, C.; Ding, Y.H. Structure of the catalytic domain of human polo-like kinase 1 (2007), Biochemistry, 46, 5960-5971.
[Johnson 2007] Johnson, E.F.; Stewart, K.D.; Woods, K.W.; Giranda, V.L.; Luo, Y. Pharmacological and functional comparison of the polo-like kinase family: insight into inhibitor and substrate specificity (2007), Biochemistry, 46, 9551-9563.
[Nishiyama 2006b] Nishiyama, A.; Ishikawa, F. Cell-cycle-dependent regulation of telomere binding proteins: roles of Polo-like kinase (2006), Cell Cycle, 5, 1403-1406.
[Zimmerman 2007] Zimmerman, W.C.; Erikson, R.L. Finding Plk3 (2007), Cell Cycle, 6, 1314-1318.
[Randall 2007] Randall, C.L.; Burkard, M.E.; Jallepalli, P.V. Polo kinase and cytokinesis initiation in Mammalian cells: harnessing the awesome power of chemical genetics (2007), Cell Cycle, 6, 1713-1717.
[Dai 2007] Dai, B.N.; Yang, Y.; Chau, Z.; Jhanwar-Uniyal, M. Polo-like kinase 1 regulates RhoA during cytokinesis exit in human cells (2007), Cell Prolif., 40, 550-557.
[Lenart 2007] Lenart, P.; Petronczki, M.; Steegmaier, M.; Di Fiore, B.; Lipp, J.J.; Hoffmann, M.; Rettig, W.J.; Kraut, N.; Peters, J.M. The small-molecule inhibitor BI 2536 reveals novel insights into mitotic roles of polo-like kinase 1 (2007), Curr. Biol., 17, 304-315.
[Plyte 2007] Plyte, S.; Musacchio, A. PLK1 inhibitors: setting the mitotic death trap (2007), Curr. Biol., 17, R280-R283.
[Elowe 2007] Elowe, S.; Huemmer, S.; Uldschmid, A.; Li, X.; Nigg, E.A. Tension-sensitive Plk1 phosphorylation on BubR1 regulates the stability of kinetochore microtubule interactions (2007), Genes Dev., 21, 2205-2219.
[Matsumura 2007] Matsumura, S.; Toyoshima, F.; Nishida, E. Polo-like kinase 1 facilitates chromosome alignment during prometaphase through BubR1 (2007), J. Biol. Chem., 282, 15217-15227.
[Yuan 2007] Yuan, K.; Hu, H.; Guo, Z.; Fu, G.; Shaw, A.P.; Hu, R.; Yao, X. Phospho-regulation of HsCdc14A By Polo-like kinase 1 is essential for mitotic progression (2007), J. Biol. Chem., 282, 27414-27423.
[Hammarton 2007] Hammarton, T.C.; Kramer, S.; Tetley, L.; Boshart, M.; Mottram, J.C. Trypanosoma brucei Polo-like kinase is essential for basal body duplication, kDNA segregation and cytokinesis (2007), Mol. Microbiol., 65, 1229-1248.
[Zhang 2007] Zhang, Z.; Su, W.H.; Feng, C.; Yu, D.H.; Cui, C.; Xu, X.Y.; Yu, B.Z. Polo-like kinase 1 may regulate G2/M transition of mouse fertilized eggs by means of inhibiting the phosphorylation of Tyr 15 of Cdc2 (2007), Mol. Reprod. Dev., 74, 1247-1254.
[Darieva 2006] Darieva, Z.; Bulmer, R.; Pic-Taylor, A.; Doris, K.S.; Geymonat, M.; Sedgwick, S.G.; Morgan, B.A.; Sharrocks, A.D. Polo kinase controls cell-cycle-dependent transcription by targeting a coactivator protein (2006), Nature, 444, 494-498.
[Brennan 2007] Brennan, I.M.; Peters, U.; Kapoor, T.M.; Straight, A.F. Polo-like kinase controls vertebrate spindle elongation and cytokinesis (2007), PLoS ONE, 2, e409.
[Garcia-Alvarez 2007] Garcia-Alvarez, B.; de Carcer, G.; Ibanez, S.; Bragado-Nilsson, E.; Montoya, G. Molecular and structural basis of polo-like kinase 1 substrate recognition: Implications in centrosomal localization (2007), Proc. Natl. Acad. Sci. USA, 104, 3107-3112.
[Burkard 2007] Burkard, M.E.; Randall, C.L.; Larochelle, S.; Zhang, C.; Shokat, K.M.; Fisher, R.P.; Jallepalli, P.V. Chemical genetics reveals the requirement for Polo-like kinase 1 activity in positioning RhoA and triggering cytokinesis in human cells (2007), Proc. Natl. Acad. Sci. USA, 104, 4383-4388.
[Yoshida 2006] Yoshida, S.; Kono, K.; Lowery, D.M.; Bartolini, S.; Yaffe, M.B.; Ohya, Y.; Pellman, D. Polo-like kinase Cdc5 controls the local activation of Rho1 to promote cytokinesis (2006), Science, 313, 108-111.
[Elling 2008a] Elling, R.A.; Fucini, R.V.; Romanowski, M.J. Structures of the wild-type and activated catalytic domains of Brachydanio rerio Polo-like kinase 1 (Plk1): changes in the active-site conformation and interactions with ligands (2008), Acta Crystallogr. Sect. D, 64, 909-918.
[Elling 2008b] Elling, R.A.; Fucini, R.V.; Hanan, E.J.; Barr, K.J.; Zhu, J.; Paulvannan, K.; Yang, W.; Romanowski, M.J. Structure of the Brachydanio rerio Polo-like kinase 1 (Plk1) catalytic domain in complex with an extended inhibitor targeting the adaptive pocket of the enzyme (2008), Acta Crystallogr. Sect. F, 64, 686-691.
[Hanan 2008] Hanan, E.J.; Fucini, R.V.; Romanowski, M.J.; Elling, R.A.; Lew, W.; Purkey, H.E.; VanderPorten, E.C.; Yang, W. Design and synthesis of 2-amino-isoxazolopyridines as Polo-like kinase inhibitors (2008), Bioorg. Med. Chem. Lett., 18, 5186-5189.
[Fucini 2008] Fucini, R.V.; Hanan, E.J.; Romanowski, M.J.; Elling, R.A.; Lew, W.; Barr, K.J.; Zhu, J.; Yoburn, J.C.; Liu, Y.; Fahr, B.T.; Fan, J.; Lu, Y.; Pham, P.; Choong, I.C.; VanderPorten, E.C.; Bui, M.; Purkey, H.E.; Evanchik, M.J.; Yang, W. Design and synthesis of 2-amino-pyrazolopyridines as Polo-like kinase 1 inhibitors (2008), Bioorg. Med. Chem. Lett., 18, 5648-5652.
[Cheung 2008] Cheung, M.; Kuntz, K.W.; Pobanz, M.; Salovich, J.M.; Wilson, B.J.; Andrews, C.W.; Shewchuk, L.M.; Epperly, A.H.; Hassler, D.F.; Leesnitzer, M.A.; Smith, J.L.; Smith, G.K.; Lansing, T.J.; Mook, R.A. Imidazo[5,1-f][1,2,4]triazin-2-amines as novel inhibitors of polo-like kinase 1 (2008), Bioorg. Med. Chem. Lett., 18, 6214-6217.
[Nishi 2008] Nishi, Y.; Rogers, E.; Robertson, S.M.; Lin, R. Polo kinases regulate C. elegans embryonic polarity via binding to DYRK2-primed MEX-5 and MEX-6 (2008), Development, 135, 687-697.
[Park 2008] Park, C.J.; Park, J.E.; Karpova, T.S.; Soung, N.K.; Yu, L.R.; Song, S.; Lee, K.H.; Xia, X.; Kang, E.; Dabanoglu, I.; Oh, D.Y.; Zhang, J.Y.; Kang, Y.H.; Wincovitch, S.; Huffaker, T.C.; Veenstra, T.D.; McNally, J.G.; Lee, K.S. Requirement for the budding yeast polo kinase Cdc5 in proper microtubule growth and dynamics (2008), Eukaryot. Cell, 7, 444-453.
[Archambault 2008] Archambault, V.; Davino, P.P.; Deery, M.J.; Lilley, K.S.; Glover, D.M. Sequestration of Polo kinase to microtubules by phosphopriming-independent binding to Map205 is relieved by phosphorylation at a CDK site in mitosis (2008), Genes Dev., 22, 2707-2720.
[Higashimoto 2008] Higashimoto, T.; Chan, N.; Lee, Y.K.; Zandi, E. Regulation of IKK by phosphorylation of gamma binding domain of Ikappa Ba kinase beta by polo-like kinase 1 (2008), J. Biol. Chem., 283, 35354-35367.
[Chi 2008] Chi, Y.H.; Haller, K.; Ward, M.D.; Semmes, O.J.; Li, Y.; Jeang, K.T. Requirements for protein phosphorylation and the kinase activity of polo-like kinase 1 (Plk1) for the kinetochore function of mitotic arrest deficiency protein 1 (Mad1) (2008), J. Biol. Chem., 283, 35834-35844.
[Lu 2008] Lu, L.Y.; Wood, J.L.; Minter-Dykhouse, K.; Ye, L.; Saunders, T.L.; Yu, X.; Chen, J. Polo-like kinase 1 is essential for early embryonic development and tumor suppression (2008), Mol. Cell. Biol., 28, 6870-6876.
[Crasta 2008] Crasta, K.; Lim, H.H.; Giddings, T.H.; Winey, M.; Surana, U. Inactivation of Cdh1 by synergistic action of Cdk1 and polo kinase is necessary for proper assembly of the mitotic spindle (2008), Nat. Cell Biol., 10, 665-675.
[Liu 2008] Liu, L.; Zhang, M.; Zou, P. Polo-like kinase 1 as a new target for non-Hodgkins lymphoma treatment (2008), Oncology, 74, 96-103.
[Xiang 2007] Xiang, Y.; Takeo, S.; Florens, L.; Hughes, S.E.; Huo, L.J.; Gilliland, W.D.; Swanson, S.K.; Teeter, K.; Schwartz, J.W.; Washburn, M.P.; Jaspersen, S.L.; Hawley, R.S. The inhibition of polo kinase by matrimony maintains G2 arrest in the meiotic cell cycle (2007), PLoS Biol., 5, e323.
[Nakashima 2008] Nakashima, A.; Maruki, Y.; Imamura, Y.; Kondo, C.; Kawamata, T.; Kawanishi, I.; Takata, H.; Matsuura, A.; Lee, K.S.; Kikkawa, U.; Ohsumi, Y.; Yonezawa, K.; Kamada, Y. The yeast Tor signaling pathway is involved in G2/M transition via polo-kinase (2008), PLoS ONE, 3, e2223.
[Emmitte 2009] Emmitte, K.A.; Adjabeng, G.M.; Adjebang, G.M.; Andrews, C.W.; Alberti, J.G.; Bambal, R.; Chamberlain, S.D.; Davis-Ward, R.G.; Dickson, H.D.; Hassler, D.F.; Hornberger, K.R.; Jackson, J.R.; Kuntz, K.W.; Lansing, T.J.; Mook, R.A.; Nailor, K.E.; Pobanz, M.A.; Smith, S.C.; Sung, C.M.; Cheung, M. Design of potent thiophene inhibitors of polo-like kinase 1 with improved solubility and reduced protein binding (2009), Bioorg. Med. Chem. Lett., 19, 1694-1697.
[Sato 2009] Sato, Y.; Onozaki, Y.; Sugimoto, T.; Kurihara, H.; Kamijo, K.; Kadowaki, C.; Tsujino, T.; Watanabe, A.; Otsuki, S.; Mitsuya, M.; Iida, M.; Haze, K.; Machida, T.; Nakatsuru, Y.; Komatani, H.; Kotani, H.; Iwasawa, Y. Imidazopyridine derivatives as potent and selective polo-like kinase (PLK) inhibitors (2009), Bioorg. Med. Chem. Lett., 19, 4673-4678.
[Uckun 2010] Uckun, F.M.; Ozer, Z.; Qazi, S.; Tuel-Ahlgren, L.; Mao, C. Polo-like-kinase 1 (PLK1) as a molecular target to overcome SYK-mediated resistance of B-lineage acute lymphoblastic leukaemia cells to oxidative stress (2010), Br. J. Haematol., 148, 714-725.
[Duan 2010] Duan, Z.; Ji, D.; Weinstein, E.J.; Liu, X.; Susa, M.; Choy, E.; Yang, C.; Mankin, H.; Hornicek, F.J. Lentiviral shRNA screen of human kinases identifies PLK1 as a potential therapeutic target for osteosarcoma (2010), Cancer Lett., 293, 220-229.
[Nappi 2009] Nappi, T.C.; Salerno, P.; Zitzelsberger, H.; Carlomagno, F.; Salvatore, G.; Santoro, M. Identification of Polo-like kinase 1 as a potential therapeutic target in anaplastic thyroid carcinoma (2009), Cancer Res., 69, 1916-1923.
[Gilmartin 2009] Gilmartin, A.G.; Bleam, M.R.; Richter, M.C.; Erskine, S.G.; Kruger, R.G.; Madden, L.; Hassler, D.F.; Smith, G.K.; Gontarek, R.R.; Courtney, M.P.; Sutton, D.; Diamond, M.A.; Jackson, J.R.; Laquerre, S.G. Distinct concentration-dependent effects of the polo-like kinase 1-specific inhibitor GSK461364A, including differential effect on apoptosis (2009), Cancer Res., 69, 6969-6977.
[Gleixner 2010] Gleixner, K.V.; Ferenc, V.; Peter, B.; Gruze, A.; Meyer, R.A.; Hadzijusufovic, E.; Cerny-Reiterer, S.; Mayerhofer, M.; Pickl, W.F.; Sillaber, C.; Valent, P. Polo-like kinase 1 (Plk1) as a novel drug target in chronic myeloid leukemia: overriding imatinib resistance with the Plk1 inhibitor BI 2536 (2010), Cancer Res., 70, 1513-1523.
[Chun 2010] Chun, G.; Bae, D.; Nickens, K.; OBrien, T.J.; Patierno, S.R.; Ceryak, S. Polo-like kinase 1 enhances survival and mutagenesis after genotoxic stress in normal cells through cell cycle checkpoint bypass (2010), Carcinogenesis, 31, 785-793.
[Schmit 2009] Schmit, T.L.; Zhong, W.; Nihal, M.; Ahmad, N. Polo-like kinase 1 (Plk1) in non-melanoma skin cancers (2009), Cell Cycle, 8, 2697-2702.
[Keppner 2010] Keppner, S.; Proschak, E.; Kaufmann, M.; Strebhardt, K.; Schneider, G.; Spaenkuch, B. Biological impact of freezing Plk1 in its inactive conformation in cancer cells (2010), Cell Cycle, 9, 761-773.
[Keppner 2009] Keppner, S.; Proschak, E.; Schneider, G.; Spaenkuch, B. Identification and validation of a potent type II inhibitor of inactive polo-like kinase 1 (2009), ChemMedChem, 4, 1806-1809.
[Degenhardt 2010] Degenhardt, Y.; Lampkin, T. Targeting Polo-like kinase in cancer therapy (2010), Clin. Cancer Res., 16, 384-389.
[Li 2010] Li, Z.; Umeyama, T.; Li, Z.; Wang, C.C. Polo-like kinase guides cytokinesis in Trypanosoma brucei through an indirect means (2010), Eukaryot. Cell, 9, 705-716.
[Chopra 2010] Chopra, P.; Sethi, G.; Dastidar, S.G.; Ray, A. Polo-like kinase inhibitors: an emerging opportunity for cancer therapeutics (2010), Expert Opin. Investig. Drugs, 19, 27-43.
[Shi 2010] Shi, W.; Alajez, N.M.; Bastianutto, C.; Hui, A.B.; Mocanu, J.D.; Ito, E.; Busson, P.; Lo, K.W.; Ng, R.; Waldron, J.; OSullivan, B.; Liu, F.F. Significance of Plk1 regulation by miR-100 in human nasopharyngeal cancer (2010), Int. J. Cancer, 126, 2036-2048.
[Long 2010] Long, T.; Cailliau, K.; Beckmann, S.; Browaeys, E.; Trolet, J.; Grevelding, C.G.; Dissous, C. Schistosoma mansoni Polo-like kinase 1: A mitotic kinase with key functions in parasite reproduction (2010), Int. J. Parasitol., 40, 1075-1086.
[Vitour 2009] Vitour, D.; Dabo, S.; Ahmadi Pour, M.; Vilasco, M.; Vidalain, P.O.; Jacob, Y.; Mezel-Lemoine, M.; Paz, S.; Arguello, M.; Lin, R.; Tangy, F.; Hiscott, J.; Meurs, E.F. Polo-like kinase 1 (PLK1) regulates interferon (IFN) induction by MAVS (2009), J. Biol. Chem., 284, 21797-21809.
[Draghetti 2009] Draghetti, C.; Salvat, C.; Zanoguera, F.; Curchod, M.L.; Vignaud, C.; Peixoto, H.; Di Cara, A.; Fischer, D.; Dhanabal, M.; Andreas, G.; Abderrahim, H.; Rommel, C.; Camps, M. Functional whole-genome analysis identifies polo-like kinase 2 and poliovirus receptor as essential for neuronal differentiation upstream of the negative regulator alphaB-crystallin (2009), J. Biol. Chem., 284, 32053-32065.
[Beria 2010] Beria, I.; Ballinari, D.; Bertrand, J.A.; Borghi, D.; Bossi, R.T.; Brasca, M.G.; Cappella, P.; Caruso, M.; Ceccarelli, W.; Ciavolella, A.; Cristiani, C.; Croci, V.; De Ponti, A.; Fachin, G.; Ferguson, R.D.; Lansen, J.; Moll, J.K.; Pesenti, E.; Posteri, H.; Perego, R.; Rocchetti, M.; Storici, P.; Volpi, D. Identification of 4,5-dihydro-1H-pyrazolo[4,3-h]quinazoline derivatives as a new class of orally and selective Polo-like kinase 1 inhibitors (2010), J. Med. Chem., 53, 3532-3551.
[Wang 2009] Wang, W.S.; Lee, M.S.; Tseng, C.E.; Liao, I.H.; Huang, S.P.; Lin, R.I.; Li, C. Interaction between human papillomavirus type 5 E2 and polo-like kinase 1 (2009), J. Med. Virol., 81, 536-544.
[Liang 2009] Liang, F.; Jin, F.; Liu, H.; Wang, Y. The molecular function of the yeast polo-like kinase Cdc5 in Cdc14 release during early anaphase (2009), Mol. Biol. Cell, 20, 3671-3679.
[Sillibourne 2010] Sillibourne, J.E.; Tack, F.; Vloemans, N.; Boeckx, A.; Thambirajah, S.; Bonnet, P.; Ramaekers, F.C.; Bornens, M.; Grand-Perret, T. Autophosphorylation of polo-like kinase 4 and its role in centriole duplication (2010), Mol. Biol. Cell, 21, 547-561.
[Kishi 2009] Kishi, K.; van Vugt, M.A.; Okamoto, K.; Hayashi, Y.; Yaffe, M.B. Functional dynamics of Polo-like kinase 1 at the centrosome (2009), Mol. Cell. Biol., 29, 3134-3150.
[Benoit 2010] Benoit, D.S.; Henry, S.M.; Shubin, A.D.; Hoffman, A.S.; Stayton, P.S. pH-responsive polymeric sirna carriers sensitize multidrug resistant ovarian cancer cells to doxorubicin via knockdown of polo-like kinase 1 (2010), Mol. Pharm., 7, 442-455.
[Archambault 2009] Archambault, V.; Glover, D. Polo-like kinases: Conservation and divergence in their functions and regulation (2009), Nat. Rev. Mol. Cell Biol., 10, 265-275.
[Andrysik 2010] Andrysik, Z.; Bernstein, W.Z.; Deng, L.; Myer, D.L.; Li, Y.Q.; Tischfield, J.A.; Stambrook, P.J.; Bahassi, E.M. The novel mouse Polo-like kinase 5 responds to DNA damage and localizes in the nucleolus (2010), Nucleic Acids Res., 38, 2931-2943.
[Schmit 2010] Schmit, T.L.; Ledesma, M.C.; Ahmad, N. Modulating polo-like kinase 1 as a means for cancer chemoprevention (2010), Pharm. Res., 27, 989-998.
[Vidanes 2010] Vidanes, G.M.; Sweeney, F.D.; Galicia, S.; Cheung, S.; Doyle, J.P.; Durocher, D.; Toczyski, D.P. CDC5 inhibits the hyperphosphorylation of the checkpoint kinase Rad53, leading to checkpoint adaptation (2010), PLoS Biol., 8, e1000286.
[Sun 2009] Sun, D.; Luthra, P.; Li, Z.; He, B. PLK1 down-regulates parainfluenza virus 5 gene expression (2009), PLoS Pathog., 5, e1000525.
[Park 2009] Park, J.E.; Li, L.; Park, J.; Knecht, R.; Strebhardt, K.; Yuspa, S.H.; Lee, K.S. Direct quantification of polo-like kinase 1 activity in cells and tissues using a highly sensitive and specific ELISA assay (2009), Proc. Natl. Acad. Sci. USA, 106, 1725-1730.
[Sledz 2011] Sledz, P.; Stubbs, C.J.; Lang, S.; Yang, Y.; McKenzie, G.; Venkitaraman, A.; Hyv๖nen, M.; Abell, C. From crystal packing to molecular recognition: Prediction and discovery of a binding site on the surface of polo-like kinase 1 (2011), Angew. Chem., 50, 4003-4006.
[Caruso 2012] Caruso, M.; Valsasina, B.; Ballinari, D.; Bertrand, J.; Brasca, M.G.; Caldarelli, M.; Cappella, P.; Fiorentini, F.; Gianellini, L.M.; Scolaro, A.; Beria, I. 5-(2-amino-pyrimidin-4-yl)-1H-pyrrole and 2-(2-amino-pyrimidin-4-yl)-1,5,6,7-tetrahydro-pyrrolo[3,2-c]pyridin-4-one derivatives as new classes of selective and orally available Polo-like kinase 1 inhibitors (2012), Bioorg. Med. Chem. Lett., 22, 96-101.
[Bowers 2013] Bowers, S.; Truong, A.P.; Ye, M.; Aubele, D.L.; Sealy, J.M.; Neitz, R.J.; Hom, R.K.; Chan, W.; Dappen, M.S.; Galemmo, R.A.; Konradi, A.W.; Sham, H.L.; Zhu, Y.L.; Beroza, P.; Tonn, G.; Zhang, H.; Hoffman, J.; Motter, R.; Fauss, D.; Tanaka, P.; Bova, M.P.; Ren, Z.; Tam, D.; Ruslim, L.; Baker, J.; Pandya, D.; Diep, L.; F, F.i. Design and synthesis of highly selective, orally active Polo-like kinase-2 (Plk-2) inhibitors (2013), Bioorg. Med. Chem. Lett., 23, 2743-2749.
[Murugan 2013] Murugan, R.N.; Park, J.E.; Lim, D.; Ahn, M.; Cheong, C.; Kwon, T.; Nam, K.Y.; Choi, S.H.; Kim, B.Y.; Yoon, D.Y.; Yaffe, M.B.; Yu, D.Y.; Lee, K.S.; Bang, J.K. Development of cyclic peptomer inhibitors targeting the polo-box domain of polo-like kinase 1 (2013), Bioorg. Med. Chem., 21, 2623-2634.
[Mita 2013] Mita, Y.; Noguchi-Yachide, T.; Ishikawa, M.; Hashimoto, Y. Small-molecular, non-peptide, non-ATP-competitive polo-like kinase 1 (Plk1) inhibitors with a terphenyl skeleton (2013), Bioorg. Med. Chem., 21, 608-617.
[Vazquez-Martin 2011] Vazquez-Martin, A.; Oliveras-Ferraros, C.; Cufi, S.; Menendez, J.A. Polo-like kinase 1 regulates activation of AMP-activated protein kinase (AMPK) at the mitotic apparatus (2011), Cell Cycle, 10, 1295-1302.
[Labella 2011] Labella, S.; Woglar, A.; Jantsch, V.; Zetka, M. Polo kinases establish links between meiotic chromosomes and cytoskeletal forces essential for homolog pairing (2011), Dev. Cell, 21, 948-958.
[Lera 2012] Lera, R.F.; Burkard, M.E. High mitotic activity of Polo-like kinase 1 is required for chromosome segregation and genomic integrity in human epithelial cells (2012), J. Biol. Chem., 287, 42812-42825.
[Holland 2010] Holland, A.J.; Lan, W.; Niessen, S.; Hoover, H.; Cleveland, D.W. Polo-like kinase 4 kinase activity limits centrosome overduplication by autoregulating its own stability (2010), J. Cell Biol., 188, 191-198.
[Liu 2012] Liu, D.; Davydenko, O.; Lampson, M.A. Polo-like kinase-1 regulates kinetochore-microtubule dynamics and spindle checkpoint silencing (2012), J. Cell Biol., 198, 491-499.
[Liu 2010] Liu, L.; Zhang, M.; Zou, P. Polo-like kinase 1 is essential to DNA damage recovery (2010), Leuk. Lymphoma, 51, 1079-1089.
[Johmura 2011] Johmura, Y.; Soung, N.K.; Park, J.E.; Yu, L.R.; Zhou, M.; Bang, J.K.; Kim, B.Y.; Veenstra, T.D.; Erikson, R.L.; Lee, K.S. Regulation of microtubule-based microtubule nucleation by mammalian polo-like kinase 1 (2011), Proc. Natl. Acad. Sci. USA, 108, 11446-11451.
[Chen 2015] Chen, D.X.; Huang, J.; Liu, M.; Xu, Y.G.; Jiang, C. Design, synthesis, and evaluation of non-ATP-competitive small-molecule polo-like kinase 1 (Plk1) inhibitors (2015), Arch. Pharm., 348, 2-9.
[Shan 2015] Shan, H.M.; Wang, T.; Quan, J.M. Crystal structure of the polo-box domain of polo-like kinase 2 (2015), Biochem. Biophys. Res. Commun., 456, 780-784.
[O'Connor 2015] O'Connor, A.; Maffini, S.; Rainey, M.D.; Kaczmarczyk, A.; Gaboriau, D.; Musacchio, A.; Santocanale, C. Requirement for PLK1 kinase activity in the maintenance of a robust spindle assembly checkpoint (2015), Biol. Open, 5, 11-19.
[Liu 2015] Liu, M.; Huang, J.; Chen, D.X.; Jiang, C. Identification of indole-3-carboxylic acids as non-ATP-competitive Polo-like kinase 1 (Plk1) inhibitors (2015), Bioorg. Med. Chem. Lett., 25, 431-434.
[Benada 2015] Benada, J.; Burdova, K.; Lidak, T.; von Morgen, P.; Macurek, L. Polo-like kinase 1 inhibits DNA damage response during mitosis (2015), Cell Cycle, 14, 219-231.
[Rawal 2016] Rawal, C.C.; Riccardo, S.; Pesenti, C.; Ferrari, M.; Marini, F.; Pellicioli, A. Reduced kinase activity of polo kinase Cdc5 affects chromosome stability and DNA damage response in S. cerevisiae (2016), Cell Cycle, 15, 2906-2919.
[Rodriguez-Rodriguez 2016] Rodriguez-Rodriguez, J.A.; Moyano, Y.; Jativa, S.; Queralt, E. Mitotic exit function of polo-like kinase Cdc5 is dependent on sequential activation by Cdk1 (2016), Cell Rep., 15, 2050-2062.
[Berg 2016] Berg, A.; Berg, T. Inhibitors of the polo-Box domain of polo-like kinase 1 (2016), ChemBioChem, 17, 650-656.
[Huang 2015] Huang, Y.; Sun, L.; Liu, N.; Wei, Q.; Jiang, L.; Tong, X.; Ye, X. Polo-like kinase 1 (Plk1) up-regulates telomerase activity by affecting human telomerase reverse transcriptase (hTERT) stability (2015), J. Biol. Chem., 290, 18865-18873.
[Park 2015] Park, C.H.; Park, J.E.; Kim, T.S.; Kang, Y.H.; Soung, N.K.; Zhou, M.; Kim, N.H.; Bang, J.K.; Lee, K.S. Mammalian polo-like kinase 1 (Plk1) promotes proper chromosome segregation by phosphorylating and delocalizing the PBIP1-CENP-Q complex from kinetochores (2015), J. Biol. Chem., 290, 8569-8581.
[Xiao 2016] Xiao, D.; Yue, M.; Su, H.; Ren, P.; Jiang, J.; Li, F.; Hu, Y.; Du, H.; Liu, H.; Qing, G. Polo-like kinase-1 regulates Myc stabilization and activates a feedforward circuit promoting tumor cell survival (2016), Mol. Cell, 64, 493-506.
[Lera 2016] Lera, R.F.; Potts, G.K.; Suzuki, A.; Johnson, J.M.; Salmon, E.D.; Coon, J.J.; Burkard, M.E. Decoding Polo-like kinase 1 signaling along the kinetochore-centromere axis (2016), Nat. Chem. Biol., 12, 411-418.
[Ritter 2016] Ritter, A.; Friemel, A.; Kreis, N.N.; Louwen, F.; Yuan, J. Impact of Polo-like kinase 1 inhibitors on human adipose tissue-derived mesenchymal stem cells (2016), Oncotarget, 6, 6641-6655.
[Klebba 2015] Klebba, J.E.; Buster, D.W.; McLamarrah, T.A.; Rusan, N.M.; Rogers, G.C. Autoinhibition and relief mechanism for polo-like kinase 4 (2015), Proc. Natl. Acad. Sci. USA, 112, E657-E666.
[Wu 2016] Wu, J.; Ivanov, A.I.; Fisher, P.B.; Fu, Z. Polo-like kinase 1 induces epithelial-to-mesenchymal transition and promotes epithelial cell motility by activating CRAF/ERK signaling (2016), eLife, 5, e10734 .
[Chauhan 2019] Chauhan, S.; Samanta, S.; Sharma, N.; Thakur, J.K.; Dev, K.; Sourirajan, A. Saccharomyces cerevisiae polo-like kinase, Cdc5 exhibits ATP-dependent Mg2+-enhanced kinase activity in vitro (2019), Heliyon, 5, e03050 .
[Rodriguez-Nogales 2016] Rodriguez-Nogales, C.; Garbayo, E.; Martinez-Valbuena, I.; Sebastian, V.; Luquin, M.R.; Blanco-Prieto, M.J. Development and characterization of polo-like kinase 2 loaded nanoparticles - A novel strategy for (serine-129) phosphorylation of alpha-synuclein (2016), Int. J. Pharm., 514, 142-149 .
[Boese 2018] Boese, C.J.; Nye, J.; Buster, D.W.; McLamarrah, T.A.; Byrnes, A.E.; Slep, K.C.; Rusan, N.M.; Rogers, G.C. Asterless is a polo-like kinase 4 substrate that both activates and inhibits kinase activity depending on its phosphorylation state (2018), Mol. Biol. Cell, 29, 2874-2886 .
[Lee 2017] Lee, Y.; Lee, J.S.; Lee, K.J.; Turner, R.S.; Hoe, H.S.; Pak, D.T.S. Polo-like kinase 2 phosphorylation of amyloid precursor protein regulates activity-dependent amyloidogenic processing (2017), Neuropharmacology, 117, 387-400 .
[Pintard 2018] Pintard, L.; Archambault, V. A unified view of spatio-temporal control of mitotic entry Polo kinase as the key (2018), Open Biology, 8, 180114 .
[Olafsson 2020] Olafsson, G.; Thorpe, P.H. Polo kinase recruitment via the constitutive centromere-associated network at the kinetochore elevates centromeric RNA (2020), PLoS Genet., 16, e1008990 .
[Long 2016] Long, T.; Neitz, R.J.; Beasley, R.; Kalyanaraman, C.; Suzuki, B.M.; Jacobson, M.P.; Dissous, C.; McKerrow, J.H.; Drewry, D.H.; Zuercher, W.J.; Singh, R.; Caffrey, C.R. Structure-bioactivity relationship for benzimidazole thiophene inhibitors of polo-like kinase 1 (PLK1), a potential drug target in Schistosoma mansoni (2016), PLoS Negl. Trop. Dis., 10, e0004356 .